Regulon: RbsR regulon
Species: Haemophilus parasuis SH0165
Database: RegPrecise 3
Biological process: Ribose utilization
Effector: Ribose
Regulator family: LacI
Regulator locus tag: HAPS_1628
Regulog: RbsR - Pasteurellales
Regulator type: Transcription factor
Regulation mode: repressor
Size: 5 genes in 1 operons
Method: comparative genomics reconstruction; positions are relative to the first gene's start codon

Regulated operons:
- rbsD-rbsA-rbsC-rbsB-rbsK. Site: TCATCGAAACGTTTCGATGG at -40 (score 6.3). Genes: rbsD (HAPS_1629): D-ribose pyranase (D-ribose mutarotase) (EC 5.5.1.n1); rbsA (HAPS_1630): Ribose ABC transport system, ATP-binding protein RbsA (TC 3.A.1.2.1); rbsC (HAPS_1631): Ribose ABC transport system, permease protein RbsC (TC 3.A.1.2.1); rbsB (HAPS_1632): Ribose ABC transport system, periplasmic ribose-binding protein RbsB (TC 3.A.1.2.1); rbsK (HAPS_1633): Ribokinase (EC 2.7.1.15).
